L-homocysteine biosynthesis in Bartonella quintana (strain Toulouse) (Rochalimaea quintana)

Class: Amino-acid biosynthesis

Sub-pathway: L-homocysteine from S-adenosyl-L-homocysteine
Step 1 of 1: Adenosylhomocysteinase, gene ahcY (BQ00290), UniProt Q6G1D6, EC 3.13.2.1
  S-adenosyl-L-homocysteine + H2O = L-homocysteine + adenosine [RHEA:21708]
  Cofactors: NAD(+)
  Location: Cytoplasm
  Function: May play a key role in the regulation of the intracellular concentration of adenosylhomocysteine.
  Evidence for the pathway: by sequence model
